Phosmet
Homo sapiens, Comparative Toxicogenomics Database, MeSH D010706

Phosmet results in increased expression of mRNA:
- IL13, IL17A (PMID 22265773)

Phosmet metabolite results in decreased activity of protein:
- ACHE (PMID 33720374)

Phosmet results in decreased activity of protein:
- ACHE (PMID 30625376)

Phosmet results in increased secretion of mRNA:
- TNF (PMID 22265773)

Phosmet results in increased secretion of protein:
- TNF (PMID 22265773)

Phosmet metabolite affects the activity of protein:
- TP53 (PMID 35435491)
